mir-128
Signalling relations curated in SPIKE. Organism: Homo sapiens.

- Family with members: MIR128-2, MIR128-1
- Downstream: mir-128 inhibits (-) E2F3 [Zhao 2008, PMID 18818396]
- Downstream: mir-128 inhibits (-) BMI1 [Godlewski 2008, PMID 19010882]